PD 134308
organism not stated, Comparative Toxicogenomics Database, MeSH C065599

Interactions in context:
- PD 134308 binds to and results in decreased activity of CCKBR protein (PMID 8199346)
